Catabolism pathway of caffeine
Greening up organic reactions with caffeine: applications, recent developments, and future directions. Ankita Chaudhary, et al. RSC Adv. 2024 Mar 18;14(13). PMC10945742, F2
